KRT1 (keratin 1)
Signalling relations curated in SPIKE. Organism: Homo sapiens.

- Upstream: E2F1 activates (+) KRT1 by transcription regulation [Liontos 2009, PMID 19541929] [Li 2006, PMID 17001603]
- Interacts with: MAPK11 (Y2H) [PMID 17145710]; RPAIN (IP) [PMID 18067272]; CDH1 (Y2H) [PMID 17145710]; YWHAQ [PMID 15324660]; APC (Y2H) [PMID 17145710]; TNFRSF1A (IP) [PMID 18067272]; EGFR (Y2H) [PMID 17145710]; TANK (Y2H) [PMID 14743216, 17145710]; TJP1 [PMID 16944923]